vernolate biosynthesis I (MetaCyc pathway)

5 reactions in ModelSEED biochemistry, ordered through shared intermediates.

1. NADPH + O2 + H+ + Linoleate <=> H2O + NADP + 12(13)-EpOME
  R07056, rxn04862; EC 1.14.13.-, 1.14.14.1
2. O2 + H+ + Linoleate + NADH-P-OR-NOP <=> H2O + Vernolic acid + NAD-P-OR-NOP
  RXN-9703.c, rxn25774; EC 1.14.13.-
3. NADH + O2 + H+ + Linoleate => H2O + NAD + Vernolic acid
  RXN-9703.c.metaexp.NAD_NADH, rxn37426; EC 1.14.13.-
4. NADPH + O2 + H+ + Linoleate => H2O + NADP + Vernolic acid
  RXN-9703.v.metaexp.NADP_NADPH, rxn37427; EC 1.14.13.-
5. O2 + 2 H+ + 2 FERROCYTOCHROME-B5 + Linoleoyl-groups <=> H2O + 2 FERRICYTOCHROME-B5 + Glycerolipid-vernolate
  unnamed reaction, rxn42018; EC 1.14.18.-

Classes: Epoxylated Fatty Acid Biosynthesis; Vernolate Biosynthesis; Hydroxylated Fatty Acid Biosynthesis; Unsaturated Fatty Acid Biosynthesis; Fatty Acid Biosynthesis; Fatty Acid and Lipid Biosynthesis

Contained in: poly-hydroxy fatty acids biosynthesis